EC 3.3.2.14: 2,4-dinitroanisole O-demethylase (BRENDA)
Reaction: 2,4-dinitroanisole + H2O = methanol + 2,4-dinitrophenol
Class: Hydrolases > Acting on ether bonds > Ether hydrolases
Synonyms: 2,4-dinitroanisole ether hydrolase, DNAN demethylase, dnhA, dnhB
MetaCyc pathways: 2,4-dinitroanisole degradation

Protein in Nocardioides sp.: dnhA (A0A096ZEC9), dnhB (A0A096ZED0) (A0A096ZEC9: 2,4-dinitroanisole hydrolase A, A0A096ZED0: 2,4-dinitroanisole hydrolase B) [Fida 2014]
Natural substrates and products in Nocardioides sp.: 2,4-dinitroanisole + H2O -> methanol + 2,4-dinitrophenol (the enzyme is involved in the degradation of 2,4-dinitroanisole) [Fida 2014]
Substrates and products in Nocardioides sp.: 2,4-dinitroanisole + H2O -> methanol + 2,4-dinitrophenol (2,4-dinitroanisole i.e. 1-methoxy-2,4-dinitrobenzene) [Fida 2014]
Specific activity in Nocardioides sp.: 6.4 µmol/min/mg (pH 7.0, temperature not specified in the publication) [Fida 2014]
Function in Nocardioides sp.: physiological function (the constitutive enzyme is involved in the degradation of 2,4-dinitroanisole) [Fida 2014]
Source tissue in Nocardioides sp.: culture condition:2,4-dinitroanisole-grown cell [Fida 2014]
Subunits in Nocardioides sp.: multimer (x * 36000 + y * 34000, SDS-PAGE) [Fida 2014]
Molecular weight in Nocardioides sp.: 34000 Da (x * 36000 + y * 34000, SDS-PAGE) [Fida 2014]; 36000 Da (x * 36000 + y * 34000, SDS-PAGE) [Fida 2014]; 234000 Da (gel filtration) [Fida 2014]; 265000 Da (native PAGE) [Fida 2014]
pH optimum in Nocardioides sp.: 7 (assay at) [Fida 2014]
Names used in Nocardioides sp.: 2,4-dinitroanisole ether hydrolase [Fida 2014]; DNAN demethylase [Fida 2014]; dnhA [Fida 2014]; dnhB [Fida 2014]

Protein in Nocardioides sp. JS1661: dnhA (A0A096ZEC9), dnhB (A0A096ZED0) (subunit alpha and subunit beta, encoded by genes dnhA and dnhB) [Karthikeyan 2016, Ulrich 2018]
Natural substrates and products in Nocardioides sp. JS1661: 2,4-dinitroanisole + H2O -> methanol + 2,4-dinitrophenol [Karthikeyan 2016, Ulrich 2018]
Substrates and products in Nocardioides sp. JS1661: 2,4-dinitroanisole + H2O -> methanol + 2,4-dinitrophenol (stoichiometric formation of 2,4-dinitrophenol) [Ulrich 2018]; alkaline hydrolysis of DNAN is associated with considerable C and N isotope fractionation, isotopic analyses by gas chromatography and isotope ratio mass spectrometry (GC/IRMS). Carbon and nitrogen isotope enrichment factors (epsilonC and epsilonN), apparent 13C and 15N kinetic isotope effects, and correlations of C and N isotope fractionation (DELTAN/C) associated with the alkaline and enzymatic hydrolysis of DNAN, overview [Ulrich 2018]
Cofactors in Nocardioides sp. JS1661: the enzyme requires no cofactors [Karthikeyan 2016]
Function in Nocardioides sp. JS1661: evaluation of the C and N isotope fractionation associated with abiotic and biological 2,4-dinitroanisole (DNAN) hydrolysis through alkaline hydrolysis at high pH as well as enzymatic hydrolysis by Nocardioides sp. JS1661 and partially purified DNAN O-demethylase for decontamination of DNAN. Whereas both reactions generate 2,4-dinitrophenol (DNP), compound-specific isotope analysis (CSIA) of DNAN and DNP reveal that these reactions occur by different mechanisms, thus different mechanisms of alkaline and enzymatic hydrolysis of the insensitive munition component 2,4-dinitroanisole lead to identical products [Ulrich 2018]
Variants in Nocardioides sp. JS1661: enzyme immobilization by biogenic silica encapsulation which is used to stabilize the enzyme and to enable it to be packed into a model microcolumn for application as a biosensor or as a bioreactor for continuous destruction of 2,4-dinitroanisole (DNAN). The immobilized enzyme is stable and not inhibited by other insensitive munitions constituents. The highly specific, convenient and robust biocatalyst DNAN demethylase can mineralize DNAN. An alternative method for DNAN detection involved coating the encapsulated enzyme on cellulose filter paper. Methods, detailed overview [Karthikeyan 2016]
pH optimum in Nocardioides sp. JS1661: 8 (assay at) [Karthikeyan 2016]; 7 (assay at, intact cells) [Ulrich 2018]; 7.5 (assay at, partially purified enzyme) [Ulrich 2018]
Temperature optimum in Nocardioides sp. JS1661: 22 °C (assay at room temperature) [Karthikeyan 2016]; 25 °C (assay at) [Ulrich 2018]
Purification in Nocardioides sp. JS1661: native enzyme from strain JS1661 by ammonium sulfate fractionation, hydrophobic interaction chromatography, and ultrafiltration [Karthikeyan 2016, Ulrich 2018]
Application in Nocardioides sp. JS1661: environmental protection (the immobilized enzyme can be used as biocatalyst for detection and destruction of the insensitive explosive, 2,4-dinitroanisole (DNAN), with a wide spectrum of applications ranging from national security and demilitarization to environmental monitoring and restoration) [Karthikeyan 2016]
Names used in Nocardioides sp. JS1661: DNAN O-demethylase [Karthikeyan 2016, Ulrich 2018]

References:
[Fida 2014] Fida, T.T.; Palamuru, S.; Pandey, G.; Spain, J.C. Aerobic biodegradation of 2,4-dinitroanisole by Nocardioides sp. strain JS1661 (2014), Appl. Environ. Microbiol., 80, 7725-7731.
[Karthikeyan 2016] Karthikeyan, S.; Kurt, Z.; Pandey, G.; Spain, J.C. Immobilized biocatalyst for detection and destruction of the insensitive explosive, 2,4-dinitroanisole (DNAN) (2016), Environ. Sci. Technol., 50, 11193-11199 .
[Ulrich 2018] Ulrich, B.; Palatucci, M.; Bolotin, J.; Spain, J.; Hofstetter, T. Different mechanisms of alkaline and enzymatic hydrolysis of the insensitive munition component 2,4-dinitroanisole lead to identical products (2018), Environ. Sci. Technol. Lett., 5, 456-461 .